Organism: Homo sapiens
Source: HPA subcellular, additional location

Members (16):
1. BAG2, CETN1, CIMAP1A, CKLF, CPS1, DNAI4, KRT39, MAP1A, OAZ3, PLPP3, POC1A, PPP2R5E, SCAMP2, SLC2A5, TBC1D30, ZG16

Category: Mid piece;Principal piece